Organism: Homo sapiens
Source: DisGeNet, disease

Members (4):
- FGFR3, HRAS, KRAS, TP53

Category: Malignant tumor of cervix